OptFlux repository model iWV1314: Pentose-phosphate pathway
Organism: an organism that the file does not name
25 reactions and 20 genes.

1. Glucose-6-phosphate 1-dehydrogenase (r49), EC 1.1.1.49
   NADP(+)_C21H28N7O17P3 + alpha-D-glucose 6-phosphate_C6H13O9P → 6-O-phosphono-D-glucono-1,5-lactone_C6H11O9P + NADPH_C21H30N7O17P3  (cytosol)
   Genes: AO090005001427

2. 6-phosphogluconolactonase (r50), EC 3.1.1.31
   H2O_H2O + 6-O-phosphono-D-glucono-1,5-lactone_C6H11O9P → 6-phospho-D-gluconate_C6H13O10P  (cytosol)
   Genes: AO090005000789

3. Phosphogluconate dehydrogenase (decarboxylating) (r52), EC 1.1.1.44
   NADP(+)_C21H28N7O17P3 + 6-phospho-D-gluconate_C6H13O10P → D-ribulose 5-phosphate_C5H11O8P + NADPH_C21H30N7O17P3 + CO2_CO2  (cytosol)
   Genes: AO090001000547

4. Ribose 5-phosphate isomerase (r54), EC 5.3.1.6
   D-ribulose 5-phosphate_C5H11O8P ⇌ D-ribose 5-phosphate_C5H11O8P  (cytosol)
   Genes: AO090023000209

5. Transketolase (r57), EC 2.2.1.1
   D-ribose 5-phosphate_C5H11O8P + D-xylulose 5-phosphate_C5H11O8P ⇌ D-glyceraldehyde 3-phosphate_C3H7O6P + sedoheptulose 7-phosphate_C7H15O10P  (cytosol)
   Genes: AO090001000322

6. Transketolase (r56), EC 2.2.1.1
   D-ribose 5-phosphate_C5H11O8P + D-xylulose 5-phosphate_C5H11O8P ⇌ D-glyceraldehyde 3-phosphate_C3H7O6P + sedoheptulose 7-phosphate_C7H15O10P  (cytosol)
   Genes: AO090023000345

7. Transketolase (r55), EC 2.2.1.1
   D-ribose 5-phosphate_C5H11O8P + D-xylulose 5-phosphate_C5H11O8P ⇌ D-glyceraldehyde 3-phosphate_C3H7O6P + sedoheptulose 7-phosphate_C7H15O10P  (cytosol)
   Genes: AO090012000526

8. Transaldolase (r61), EC 2.2.1.2
   D-glyceraldehyde 3-phosphate_C3H7O6P + sedoheptulose 7-phosphate_C7H15O10P ⇌ D-erythrose 4-phosphate_C4H9O7P + beta-D-fructofuranose 6-phosphate_C6H13O9P  (cytosol)
   Genes: AO090020000520

9. Transketolase (r59), EC 2.2.1.1
   D-erythrose 4-phosphate_C4H9O7P + D-xylulose 5-phosphate_C5H11O8P ⇌ D-glyceraldehyde 3-phosphate_C3H7O6P + beta-D-fructofuranose 6-phosphate_C6H13O9P  (cytosol)
   Genes: AO090023000345

10. Transketolase (r58), EC 2.2.1.1
   D-erythrose 4-phosphate_C4H9O7P + D-xylulose 5-phosphate_C5H11O8P ⇌ D-glyceraldehyde 3-phosphate_C3H7O6P + beta-D-fructofuranose 6-phosphate_C6H13O9P  (cytosol)
   Genes: AO090012000526

11. Transketolase (r60), EC 2.2.1.1
   D-erythrose 4-phosphate_C4H9O7P + D-xylulose 5-phosphate_C5H11O8P ⇌ D-glyceraldehyde 3-phosphate_C3H7O6P + beta-D-fructofuranose 6-phosphate_C6H13O9P  (cytosol)
   Genes: AO090001000322

12. Xylulose-5-phosphate phosphoketolase (r73), EC 4.1.2.22
   phosphate_H3O4P + beta-D-fructofuranose 6-phosphate_C6H13O9P → H2O_H2O + D-erythrose 4-phosphate_C4H9O7P + acetyl phosphate_C2H5O5P  (cytosol)
   Genes: AO090003000625

13. Xylulose-5-phosphate phosphoketolase (r62), EC 4.1.2.9
   phosphate_H3O4P + D-xylulose 5-phosphate_C5H11O8P ⇌ H2O_H2O + acetyl phosphate_C2H5O5P + D-glyceraldehyde 3-phosphate_C3H7O6P  (cytosol)
   Genes: AO090003000625

14. Deoxyribose-phosphate aldolase (r64), EC 4.1.2.4
   2-deoxy-D-ribose 5-phosphate_C5H11O7P ⇌ acetaldehyde_C2H4O + D-glyceraldehyde 3-phosphate_C3H7O6P  (cytosol)
   Genes: AO090138000062

15. Deoxyribose-phosphate aldolase (r65), EC 4.1.2.4
   2-deoxy-D-ribose 5-phosphate_C5H11O7P ⇌ acetaldehyde_C2H4O + D-glyceraldehyde 3-phosphate_C3H7O6P  (cytosol)
   Genes: AO090020000341

16. Fructose-6-phosphate phosphoketolase (r72), EC 4.1.2.22
   phosphate_H3O4P + beta-D-fructofuranose 6-phosphate_C6H13O9P → H2O_H2O + D-erythrose 4-phosphate_C4H9O7P + acetyl phosphate_C2H5O5P  (cytosol)
   Genes: AO090012000711

17. Phosphoglucomutase (r69), EC 5.4.2.2
   D-ribose 5-phosphate_C5H11O8P ⇌ D-ribose 1-phosphate_C5H11O8P  (cytosol)
   Genes: AO090003000746

18. Phosphoglucomutase (r70), EC 5.4.2.2
   D-ribose 5-phosphate_C5H11O8P ⇌ D-ribose 1-phosphate_C5H11O8P  (cytosol)
   Genes: AO090011000487

19. Phosphoglucomutase (r71), EC 5.4.2.2
   D-ribose 5-phosphate_C5H11O8P ⇌ D-ribose 1-phosphate_C5H11O8P  (cytosol)
   Genes: AO090001000101

20. Ribulose-phosphate 3-epimerase (r53), EC 5.1.3.1
   D-ribulose 5-phosphate_C5H11O8P ⇌ D-xylulose 5-phosphate_C5H11O8P  (cytosol)
   Genes: AO090012000303

21. Phosphogluconate dehydrogenase (decarboxylating) (r51), EC 1.1.1.44
   NADP(+)_C21H28N7O17P3 + 6-phospho-D-gluconate_C6H13O10P → D-ribulose 5-phosphate_C5H11O8P + NADPH_C21H30N7O17P3 + CO2_CO2  (cytosol)
   Genes: AO090003000121

22. Phosphopentomutase (r63), EC 5.4.2.7
   2-deoxyribose 1-phosphate_C5H11O7P → 2-deoxy-D-ribose 5-phosphate_C5H11O7P  (cytosol)

23. Ribokinase (r66), EC 2.7.1.15
   ATP_C10H16N5O13P3 + D-ribose_C5H10O5 → D-ribose 5-phosphate_C5H11O8P + ADP_C10H15N5O10P2  (cytosol)
   Genes: AO090038000092

24. Gluconokinase (r68), EC 2.7.1.12
   D-gluconate_C6H12O7 + ATP_C10H16N5O13P3 → ADP_C10H15N5O10P2 + 6-phospho-D-gluconate_C6H13O10P  (cytosol)
   Genes: AO090003001003

25. Ribokinase (r67), EC 2.7.1.15
   ATP_C10H16N5O13P3 + D-ribose_C5H10O5 → D-ribose 5-phosphate_C5H11O8P + ADP_C10H15N5O10P2  (cytosol)
   Genes: AO090102000368

Genes: AO090023000345, AO090012000526, AO090001000322, AO090023000209, AO090012000303, AO090001000547, AO090003000121, AO090005000789, AO090005001427, AO090003000625, AO090012000711, AO090003000746, AO090020000520, AO090138000062, AO090038000092, AO090020000341, AO090003001003, AO090102000368, AO090011000487, AO090001000101